2,4-dihydroxybenzoate (cpd25439) in ModelSEED biochemistry

formula C8H7O3, charge -1, mass 154.0; SMILES Cc1ccc(C(=O)[O-])c(O)c1; InChIKey NJESAXZANHETJV-UHFFFAOYSA-M

Synonyms: 2-hydroxy-4-methylbenzoate; 2-hydroxy-p-toluate; gamma-cresotate; m-cresotate

MetaCyc CPD-8815

Consumed in:
- 2 NADPH + 2 O2 + 2 S-Adenosyl-L-methionine + H+ + all-trans-Hexaprenyl diphosphate + 2,4-dihydroxybenzoate => 2 H2O + 2 NADP + CO2 + PPi + 2 S-Adenosyl-homocysteine + 2-hexaprenyl-3-methyl-5-hydroxy-6-methoxy-1,4-benzoquinol (rxn40868)
- NADH + O2 + 2 H+ + 2,4-dihydroxybenzoate => H2O + NAD + CO2 + 4-Methylcatechol (rxn45096)